# Alloimperatorin
KEGG compound C09053

## Properties
- Formula: C16H14O4
- Exact mass: 270.0892
- Mol weight: 270.28

## Classification
- Phytochemical compounds > Phenylpropanoids > Coumarins > Furanocoumarins

## Cross-references
- CAS: 642-05-7
- PubChem: 11245
- ChEBI: 2599
- KNApSAcK: C00002448
- NIKKAJI: J112.466H
